EC 2.3.1.38: [acyl-carrier-protein] S-acetyltransferase (BRENDA)
Reaction: acetyl-CoA + an [acyl-carrier protein] = CoA + an acetyl-[acyl-carrier protein]
Class: Transferases > Acyltransferases > Transferring groups other than aminoacyl groups
Synonyms: ACAT, acetyl coenzyme A-acyl-carrier-protein transacylase, acetyl coenzyme A:ACP transacylase, acetyl-CoA-ACP-transacylase, acetyl-CoA:ACP transacylase, acetyl-CoA:acyl carrier protein transacylase, acetyltransferase, [acyl-carrier-protein], ACT, acyl-CoA:ACP transacylase, malonyl-CoA/acetyl-CoA:acyl carrier protein S-acyltransferase, More, [ACP] acetyltransferase, [acyl-carrier-protein]acetyltransferase
BRENDA pathways: CO2 fixation in Crenarchaeota; butanoate fermentation; lipid metabolism; mevalonate metabolism; tryptophan metabolism
KEGG pathways: Benzoate degradation; Biosynthesis of secondary metabolites; Butanoate metabolism; Fatty acid biosynthesis; Fatty acid degradation; Glyoxylate and dicarboxylate metabolism; Lysine degradation; Microbial metabolism in diverse environments; Pyruvate metabolism; Terpenoid backbone biosynthesis; Tryptophan metabolism; Valine, leucine and isoleucine degradation
MetaCyc pathways: (R)- and (S)-3-hydroxybutanoate biosynthesis (engineered); 2-deoxy-D-ribose degradation II; 2-methylpropene degradation; 3-hydroxypropanoate/4-hydroxybutanate cycle; L-glutamate degradation V (via hydroxyglutarate); L-lysine fermentation to acetate and butanoate; acetoacetate degradation (to acetyl CoA); acetyl-CoA fermentation to butanoate; crotonate fermentation (to acetate and cyclohexane carboxylate); ethylmalonyl-CoA pathway; fatty acid biosynthesis initiation (mitochondria); glutaryl-CoA degradation; grayanate biosynthesis; isoprene biosynthesis II (engineered); isopropanol biosynthesis (engineered); ketogenesis; ketolysis; lipoate biosynthesis and incorporation IV (yeast); methyl tert-butyl ether degradation; mevalonate pathway I (eukaryotes and bacteria); mevalonate pathway II (haloarchaea); mevalonate pathway III (Thermoplasma); mevalonate pathway IV (archaea); oleate beta-oxidation; polyhydroxybutanoate biosynthesis; pyruvate fermentation to acetone; pyruvate fermentation to butanoate; pyruvate fermentation to butanol I; pyruvate fermentation to butanol II (engineered); pyruvate fermentation to hexanol (engineered); superpathway of fatty acid biosynthesis initiation

Shimakata, T.; Stumpf, P.K. The procaryotic nature of the fatty acid synthetase of developing Carthamus tinctorius L. (Safflower) seeds (1982), Arch. Biochem. Biophys., 217, 144-154.
Organisms: Carthamus tinctorius
Protein: safflower
Natural substrates and products: acetyl-CoA + [acyl-carrier protein] -> CoA + acetyl-[acyl-carrier protein] (part of non-associated fatty acid synthase system of plants and prokaryotes)
Substrates and products: acetyl-CoA + [acyl-carrier protein] -> CoA + acetyl-[acyl-carrier protein]
Specific activity: 0.00023 µmol/min/mg (crude extract)
Source tissue: seed
Temperature optimum: 25 °C (assay at)

Shimakata, T.; Stumpf, P.K. The purification and function of acetyl coenzyme A:acyl carrier protein transacylase (1983), J. Biol. Chem., 258, 3592-3598.
Organisms: Brassica juncea, Cuphea lutea, Pisum sativum, Spinacia oleracea, Carthamus tinctorius
Protein: safflower [Carthamus tinctorius]
Natural substrates and products: acetyl-CoA + [acyl-carrier protein] -> CoA + acetyl-[acyl-carrier protein] [Carthamus tinctorius]; acetyl-CoA + [acyl-carrier protein] -> CoA + acetyl-[acyl-carrier protein] (increase in enzyme level in reconsituted FAS system enhances production of medium length fatty acids) [Spinacia oleracea]; acetyl-CoA + [acyl-carrier protein] -> CoA + acetyl-[acyl-carrier protein] (rate-limiting step of fatty acid synthesis) [Spinacia oleracea]
Substrates and products: acetyl-CoA + [acyl-carrier protein] -> CoA + acetyl-[acyl-carrier protein] [Spinacia oleracea, Pisum sativum, Brassica juncea, Cuphea lutea]; butyryl-CoA + [acyl-carrier protein] -> CoA + butyryl-[acyl-carrier protein] [Spinacia oleracea]; hexanoyl-CoA + [acyl-carrier protein] -> CoA + hexanoyl-[acyl-carrier protein] [Spinacia oleracea]
Inhibitors (-): arsenite [Spinacia oleracea]; N-ethylmaleimide [Spinacia oleracea]; p-Substituted mercuribenzoate [Spinacia oleracea]
KM: 0.008 mM for acetyl-CoA [Spinacia oleracea]; 0.0083 mM for butyryl-CoA [Spinacia oleracea]; 0.0086 mM for hexanoyl-CoA [Spinacia oleracea]
Specific activity: fatty acid synthase II assay [Spinacia oleracea]; 0.000005 µmol/min/mg [Pisum sativum]; 0.000009 µmol/min/mg (crude enzyme extract) [Spinacia oleracea]; 0.000018 µmol/min/mg [Carthamus tinctorius]; 0.000064 µmol/min/mg [Cuphea lutea]; 0.00019 µmol/min/mg [Brassica juncea]; 0.0056 µmol/min/mg (purified enzyme) [Spinacia oleracea]
Source tissue: leaf [Spinacia oleracea, Pisum sativum]; seed [Brassica juncea, Carthamus tinctorius, Cuphea lutea]
Molecular weight: 48000 Da (gel filtration) [Spinacia oleracea]
pH optimum: 8.1 [Spinacia oleracea]
Temperature optimum: 38 °C (assay at) [Spinacia oleracea, Pisum sativum, Brassica juncea, Carthamus tinctorius, Cuphea lutea]
Storage: -70°C, several months [Spinacia oleracea]

Hendren, R.W.; Bloch, K. Fatty acid synthetases from Euglena gracilis. Separation of component activities of the ACP-dependent fatty acid synthetase and partial purification of the beta-ketoacyl-ACP synthetase (1980), J. Biol. Chem., 255, 1504-1508.
Organisms: Euglena gracilis, Euglena gracilis Z
Protein: Z [Euglena gracilis, Euglena gracilis Z]
Natural substrates and products: acetyl-CoA + [acyl-carrier protein] -> CoA + acetyl-[acyl-carrier protein] (enzyme is component of fatty acid synthase complex II) [Euglena gracilis, Euglena gracilis Z]
Substrates and products: acetyl-CoA + [acyl-carrier protein] -> CoA + acetyl-[acyl-carrier protein] [Euglena gracilis, Euglena gracilis Z]
Specific activity: fatty acid synthase II assay [Euglena gracilis]
Molecular weight: 147000 Da (gel filtration) [Euglena gracilis]
pH optimum: 6.8 (assay at) [Euglena gracilis]
Temperature optimum: 25 °C (assay at) [Euglena gracilis]
Names used: acetyl coenzyme A:ACP transacylase [Euglena gracilis]

Vagelos, R.P. Acyl group transfer (acyl carrier protein) (1973), The Enzymes, 3rd Ed. (Boyer, P. D. , ed. ), 8, 155-199.
Organisms: Escherichia coli
Substrates and products: acetyl-CoA + [acyl-carrier protein] <=> CoA + acetyl-[acyl-carrier protein] (via acetyl-enzyme intermediate); acetyl-CoA + [acyl-carrier protein] <=> CoA + acetyl-[acyl-carrier protein] (pantetheine, not 2-mercaptoethanol can replace [acyl-carrier-protein]); acetyl-CoA + [acyl-carrier protein] <=> CoA + acetyl-[acyl-carrier protein] (acetyl-S-pantetheine can replace acetyl-CoA); butyryl-CoA + [acyl-carrier protein] -> CoA + butyryl-[acyl-carrier protein] (9.8% activity of that with acetyl-CoA); hexanoyl-CoA + [acyl-carrier protein] -> CoA + hexanoyl-[acyl-carrier protein] (4.6% activity of that with acetyl-CoA); no substrate: malonyl-CoA; in vertebrates, yeast and Mycobacteria acetyl transferase activity is a domain of the multifunctional polypeptide chains of fatty acid synthase EC 2.3.1.85 and EC 2.3.1.86; propionyl-CoA + [acyl-carrier protein] -> CoA + propionyl-[acyl-carrier protein] (transacylation at 23.4% the rate of acetyl-CoA)
Metals and ions: high ionic strength required for maximal activity
Specific activity: 0.06 µmol/min/mg
Subunits: vertebrates, yeast and Mycobacteria fatty acid synthetases contain all individual activities on one or two multifunctional polypeptide chains, plant, Escherichia coli and other prokaryotic fatty acid synthases are non-associated systems of individual enzymes
pH optimum: 6.5

Prescott, D.J.; Vagelos, P.R. Acyl carrier protein (1972), Adv. Enzymol. Relat. Areas Mol. Biol., 36, 269-311.
Organisms: Escherichia coli
Substrates and products: acetyl-CoA + [acyl-carrier protein] -> CoA + acetyl-[acyl-carrier protein] (acetyl-S-pantetheine can replace acetyl-CoA); butyryl-CoA + [acyl-carrier protein] -> CoA + butyryl-[acyl-carrier protein]; hexanoyl-CoA + [acyl-carrier protein] -> CoA + hexanoyl-[acyl-carrier protein]; in vertebrates, yeast and Mycobacteria acetyl transferase activity is a domain of the multifunctional polypeptide chains of fatty acid synthase EC 2.3.1.85 and EC 2.3.1.86; octanoyl-CoA + [acyl-carrier protein] -> CoA + octanoyl-[acyl-carrier protein]
Inhibitors (-): iodoacetamide (acetyl-CoA protects); N-ethylmaleimide (acetyl-CoA protects)
Subunits: vertebrates, yeast and Mycobacteria fatty acid synthetases contain all individual activities on one or two multifunctional polypeptide chains, plant, Escherichia coli and other prokaryotic fatty acid synthases are non-associated systems of individual enzymes

Williamson, I.P.; Wakil, S.J. Studies on the mechanism of fatty acid synthesis. XVII. Preparation and general properties of acetyl coenzyme A and malonyl coenzyme A-acyl carrier protein transacylases (1966), J. Biol. Chem., 241, 2326-2332.
Organisms: Escherichia coli, Escherichia coli E26
Substrates and products: acetyl-CoA + [acyl-carrier protein] <=> CoA + acetyl-[acyl-carrier protein] (via acetyl-enzyme intermediate) [Escherichia coli, Escherichia coli E26]; butyryl-CoA + [acyl-carrier protein] -> CoA + butyryl-[acyl-carrier protein] (9.8% activity of that with acetyl-CoA) [Escherichia coli, Escherichia coli E26]; hexanoyl-CoA + [acyl-carrier protein] -> CoA + hexanoyl-[acyl-carrier protein] (4.6% activity of that with acetyl-CoA) [Escherichia coli, Escherichia coli E26]; octanoyl-CoA + [acyl-carrier protein] -> CoA + octanoyl-[acyl-carrier protein] (10.3% activity of that with acetyl-CoA) [Escherichia coli, Escherichia coli E26]; propionyl-CoA + [acyl-carrier protein] -> CoA + propionyl-[acyl-carrier protein] (transacylation at 23.4% the rate of acetyl-CoA) [Escherichia coli, Escherichia coli E26]
Inhibitors (-): iodoacetamide [Escherichia coli]; N-ethylmaleimide [Escherichia coli]
Specific activity: 0.059 µmol/min/mg [Escherichia coli]
pH optimum: 6 [Escherichia coli]
pH range: 5-8.5 (about 60% of maximal activity at pH 5.0 and pH 8.5) [Escherichia coli]
Temperature optimum: 38 °C (assay at) [Escherichia coli]
Thermal stability: 40 °C (30% loss of activity after 40 min) [Escherichia coli]; 50 °C (t1/2: 18 min) [Escherichia coli]; 60 °C (t1/2: 9 min) [Escherichia coli]; 100 °C (inactivation after 1 min) [Escherichia coli]
Stability: EDTA at 5 mM stabilize [Escherichia coli]
Storage: -10°C, unpredictable instability on storage, sometimes total loss of activity occured immediately after thawing [Escherichia coli]; 0°C, inactivation within several days [Escherichia coli]

Shimakata, T.; Stumpf, P.K. Purification of plant acetyl-CoA: acyl carrier protein transacylase (1986), Methods Enzymol., 122, 53-59.
Organisms: Spinacia oleracea
Protein: var. Viroflay
Natural substrates and products: acetyl-CoA + [acyl-carrier protein] -> CoA + acetyl-[acyl-carrier protein] (rate-limiting step of fatty acid synthesis)
Substrates and products: acetyl-CoA + [acyl-carrier protein] -> CoA + acetyl-[acyl-carrier protein]; butyryl-CoA + [acyl-carrier protein] -> CoA + butyryl-[acyl-carrier protein] (35% activity of that with acetyl-CoA); hexanoyl-CoA + [acyl-carrier protein] -> CoA + hexanoyl-[acyl-carrier protein] (18% activity of that with acetyl-CoA); no substrate: malonyl-CoA; octanoyl-CoA + [acyl-carrier protein] -> CoA + octanoyl-[acyl-carrier protein] (poor substrate); octanoyl-CoA + [acyl-carrier protein] -> CoA + octanoyl-[acyl-carrier protein] (7% activity of that with acetyl-CoA)
Inhibitors (-): arsenite; N-ethylmaleimide; PCMB
KM: 0.008 mM for acetyl-CoA; 0.0083 mM for butyryl-CoA; 0.0086 mM for hexanoyl-CoA
Specific activity: 0.0056 µmol/min/mg (partially purified enzyme)
Source tissue: leaf
Molecular weight: 48000 Da (gel filtration)
pH optimum: 8.1
pH range: 7.5-9.1 (about half-maximal activity at pH 7.5 and about 75% of maximal activity at pH 9.1)
Temperature optimum: 38 °C (assay at)
Storage: -70°C, several months
Purification: partial

Lowe, P.N.; Rhodes, S. Purification and characterization of [acyl-carrier-protein] acetyltransferase from Escherichia coli (1988), Biochem. J., 250, 789-796.
Organisms: Escherichia coli, Escherichia coli B / ATCC 11303
Protein: B [Escherichia coli, Escherichia coli B / ATCC 11303]
Reaction and mechanism: acetyl-CoA + an [acyl-carrier protein] = CoA + an acetyl-[acyl-carrier protein] (Bi Bi ping pong mechanism, acetyl-enzyme intermediate) [Escherichia coli]
Substrates and products: acetyl-CoA + [acyl-carrier protein] <=> CoA + acetyl-[acyl-carrier protein] (via acetyl-enzyme intermediate) [Escherichia coli, Escherichia coli B / ATCC 11303]
Inhibitors (-): acetyl-CoA (at high concentration) [Escherichia coli]; acyl-carrier protein (at high concentration) [Escherichia coli]; CoA (competitive) [Escherichia coli]; iodoacetamide (acetyl-CoA protects) [Escherichia coli]; methyl methanethiosulfonate (weak) [Escherichia coli]; no inhibition by PMSF [Escherichia coli]; N-ethylmaleimide (acetyl-CoA protects) [Escherichia coli]; pantetheine (weak, competitive) [Escherichia coli]
Ki: 0.03 mM for CoA [Escherichia coli]; 3.2 mM for pantetheine [Escherichia coli]
KM: 0.035 mM for acyl-carrier protein [Escherichia coli]; 0.05 mM for acetyl-CoA [Escherichia coli]
Specific activity: 0.8 µmol/min/mg (approx., purified enzyme) [Escherichia coli]
Subunits: dimer (2 * 29000, SDS-PAGE) [Escherichia coli]
Molecular weight: 29000 Da (2 * 29000, SDS-PAGE) [Escherichia coli]; 61000 Da (gel filtration) [Escherichia coli]
pH optimum: 6.5 (assay at) [Escherichia coli]
Temperature optimum: 30 °C (assay at) [Escherichia coli]
Storage: -20°C, several months [Escherichia coli]

Alberts, A.W.; Majerus, P.W.; Vagelos, P.R. Acetyl-CoA acyl carrier protein transacylase (1969), Methods Enzymol., 14, 50-53.
Organisms: Escherichia coli, Escherichia coli B / ATCC 11303
Protein: B [Escherichia coli, Escherichia coli B / ATCC 11303]
Substrates and products: acetyl-CoA + [acyl-carrier protein] <=> CoA + acetyl-[acyl-carrier protein] (equilibrium in forward direction) [Escherichia coli, Escherichia coli B / ATCC 11303]; 2-mercaptoethanol does not substitute for [acyl-carrier-protein] [Escherichia coli, Escherichia coli B / ATCC 11303]; no substrate: malonyl-CoA [Escherichia coli, Escherichia coli B / ATCC 11303]
Metals and ions: high ionic strength required for maximal activity [Escherichia coli]
Inhibitors (-): iodoacetamide (acetyl-CoA protects; strong) [Escherichia coli]; N-ethylmaleimide (acetyl-CoA protects; strong) [Escherichia coli]
Specific activity: 0.3 µmol/min/mg (purified enzyme) [Escherichia coli]
pH optimum: 6.5 [Escherichia coli]
Temperature optimum: 30 °C [Escherichia coli]
Storage: -20°C, at least 1 month [Escherichia coli]; -20°C, less than 10% of activity retained after 1 year [Escherichia coli]

Worsham, L.M.S.; Williams, S.G.; Ernst-Fonberg, M.L. Early catalytic steps of Euglena gracilis chloroplast type II fatty acid synthase (1993), Biochim. Biophys. Acta, 1170, 62-71.
Organisms: Euglena gracilis
Protein: v. bacillaris
Natural substrates and products: acetyl-CoA + [acyl-carrier protein] -> CoA + acetyl-[acyl-carrier protein] (enzyme is component of fatty acid synthase complex II); acetyl-CoA + [acyl-carrier protein] -> CoA + acetyl-[acyl-carrier protein] (first step of fatty acid synthesis)
Substrates and products: acetyl-CoA + [acyl-carrier protein] -> CoA + acetyl-[acyl-carrier protein]
Inhibitors (-): iodoacetamide (no inhibition); no inhibition by diisopropylphosphofluoridate and antibiotic cerulenin; N-ethylmaleimide (weak); p-chloromercuribenzoate (strong inhibition)
Specific activity: 0.03 µmol/min/mg (partially purified enzyme)
Localisation: chloroplast (fatty acid synthase II); cytosol (fatty acid synthase II)
Molecular weight: 60000 Da (gel filtration)
pH optimum: 8 (assay at)
Temperature optimum: 35 °C (assay at)
Purification: partial
Names used: acetyl-CoA-ACP-transacylase

Gulliver, B.S.; Slabas, A.R. Acetoacyl-acyl carrier protein synthase from avocado: its purification, characterization and clear resolution from acetyl CoA: ACP transacylase (1994), Plant Mol. Biol., 25, 179-191.
Organisms: Persea sp.
Protein: avocado
Substrates and products: acetyl-CoA + [acyl-carrier protein] -> CoA + acetyl-[acyl-carrier protein]; no substrate: malonyl-CoA
Inhibitors (-): cerulenin (antibiotic, weak inhibition); thiolactomycin
Localisation: chloroplast; membrane
Source tissue: fruit
Molecular weight: 18500 Da (gel filtration)
pH optimum: 7
pH range: 6.2-7.5 (about half-maximal activity at pH 6.0 and pH 7.5)
Purification: partial
Names used: ACAT; acetyl-CoA:ACP transacylase; cf. EC 2.3.1.85 and EC 2.3.1.86; possibility that beta-ketoacyl-[acyl-carrier-protein] synthetase III has intrinsic acetyl-CoA:[acyl-carrier-protein] transacylase activity and the separated acetyl-CoA:[acyl-carrier-protein] transacylase would be a proteolytic fragment of beta-ketoacyl-[acyl-carrier-protein] synthetase III

Rangan, V.S.; Smith, S. Alteration of the substrate specificity of the malonyl-CoA/acetyl-CoA:acyl carrier protein S-acyltransferase domain of the multifunctional fatty acid synthase by mutation of a single arginine residue (1997), J. Biol. Chem., 272, 11975-11978.
Organisms: Rattus norvegicus
Reaction and mechanism: acetyl-CoA + an [acyl-carrier protein] = CoA + an acetyl-[acyl-carrier protein] (mechanism); acetyl-CoA + an [acyl-carrier protein] = CoA + an acetyl-[acyl-carrier protein] (Arg-606 is responsible for malonyl-CoA specificity of the bifunctional enzyme)
Substrates and products: acetyl-CoA + pantetheine <=> CoA + acetyl-S-pantetheine (dual specificity of a malonyl-CoA/acetyl-CoA:acyl carrier protein S-acyltransferase); acetyl-CoA + pantetheine <=> CoA + acetyl-S-pantetheine (octanoyl-S-pantetheine, decanoyl-S-pantetheine, and dodecanoyl-S-pantetheine can also serve as substrates for the backward reaction); acetyl-CoA + [acyl-carrier protein] -> CoA + acetyl-[acyl-carrier protein] (dual specificity of a malonyl-CoA/acetyl-CoA:acyl carrier protein S-acyltransferase)
KM: 0.0018 mM for acetyl-CoA (recombinant purified mutant R606A); 0.0029 mM for acetyl-CoA (recombinant purified mutant R606K); 0.0039 mM for acetyl-CoA (recombinant purified wild-type enzyme)
kcat: 1.9 s-1 for acetyl-CoA (recombinant purified wild-type enzyme); 3.4 s-1 for acetyl-CoA (recombinant purified mutant R606K); 4.2 s-1 for acetyl-CoA (recombinant purified mutant R606A)
Specific activity: 2.68 µmol/min/mg (recombinant purified wild-type enzyme); 4.53 µmol/min/mg (recombinant purified mutant R606K); 17.8 µmol/min/mg (recombinant purified mutant R606A)
Variants: R606A (oligonucleotide-directed in vitro mutagenesis, 6.6fold increase in activity about 16000fold increase in selectivity for acetyl-CoA against malonyl-CoA, increased production of medium-chain length fatty acids); R606K (oligonucleotide-directed in vitro mutagenesis, 1.7fold increase in activity about 16fold increase in selectivity for acetyl-CoA against malonyl-CoA)
Cloning: expression of wild-type and mutants in Escherichia coli BL21 (DE3)
Purification: recombinant mutants from E. coli
Renaturation: recombinant enzyme purified from E. coli, refolding after treatment of inclusion bodies with urea
Names used: malonyl-CoA/acetyl-CoA:acyl carrier protein S-acyltransferase; cf. EC 2.3.1.85 and EC 2.3.1.86; dual specificity of a malonyl-CoA/acetyl-CoA:acyl carrier protein S-acyltransferase

Rangan, V.S.; Joshi, A.K.; Smith, S. Fatty acid synthase dimers containing catalytically active beta-ketoacyl synthase or malonyl/acetyltransferase domains in only one subunit can support fatty acid synthesis at the acyl carrier protein domains of both subunits (1998), J. Biol. Chem., 273, 34949-34953.
Organisms: Rattus norvegicus
Substrates and products: acetyl-CoA + pantetheine <=> CoA + acetyl-S-pantetheine (dual specificity of a malonyl-CoA/acetyl-CoA:acyl carrier protein S-acyltransferase); acetyl-CoA + [acyl-carrier protein] -> CoA + acetyl-[acyl-carrier protein] (dual specificity of a malonyl-CoA/acetyl-CoA:acyl carrier protein S-acyltransferase); enzyme is part of fatty acid synthetase complex, consisting of 2 subunits
Specific activity: 3.22 µmol/min/mg (recombinant purified wild-type enzyme, carboxyterminally FLAG-tagged); 3.81 µmol/min/mg (recombinant purified wild-type enzyme, carboxyterminally His-tagged)
Variants: S581A (nearly no remaining activity, below 0.03% compared to wild-type)
Cloning: expression of wild-type and His-tagged mutant S581A as His-tagged proteins in Escherichia coli and as FLAG-tagged proteins in Sf9 insect cells via baculovirus infection
Names used: malonyl-CoA/acetyl-CoA:acyl carrier protein S-acyltransferase (i.e. MAT)

Lobo, S.; Florova, G.; Reynolds, K.A. A Streptomyces collinus thiolase with novel acetyl-CoA:acyl carrier protein transacylase activity (2001), Biochemistry, 40, 11955-11964.
Organisms: Streptomyces collinus
Protein: gene fadA
Substrates and products: acetyl-CoA + [acyl-carrier protein] -> CoA + acetyl-[acyl-carrier protein] (specific for acetyl-CoA, utilizes [acyl-carrier-protein] of diverse origins with differing affinities)
Inhibitors (-): iodoacetamide (acetyl-CoA protects; strong); thiolactomycin
KM: 0.0043 mM for acetyl-CoA (native wild-type enzyme); 0.0087 mM for acetyl-CoA (recombinant wild-type enzyme)
kcat: 0.0225 s-1 for acetyl-CoA (recombinant wild-type, crude Streptomyces glaucescens [acyl-carrier-protein]); 0.0508 s-1 for acetyl-CoA (native wild-type, crude E. coli [acyl-carrier-protein])
Specific activity: 0.022 µmol/min/mg (purified native wild-type enzyme)
Variants: C92S (no remaining activity acetyl-CoA:acyl carrier protein transacylase activity, but remaining strongly reduced thiolase activity)
Subunits: tetramer (4 * 45000, SDS-PAGE)
Molecular weight: amino acid sequence, comparison; 45000 Da (4 * 45000, SDS-PAGE); 185000 Da (gel filtration)
Temperature optimum: 30 °C (assay at)
Cloning: cloning and sequencing of fadA gene, expression in Escherichia coli of wild-type and C92S mutant
Purification: native wild-type and recombinant wild-type and mutant from E. coli
Names used: acetyl-CoA:acyl carrier protein transacylase; ACT; cf. EC 2.3.1.85 and EC 2.3.1.86; enzyme has both a acetyl-CoA:acyl carrier protein transacylase activity and a much higher thiolase activity

Waters, N.C.; Kopydlowski, K.M.; Guszczynski, T.; Wei, L.; Sellers, P.; Ferlan, J.T.; Lee, P.J.; Li, Z.; Woodard, C.L.; Shallom, S.; Gardner, M.J.; Prigge, S.T. Functional characterization of the acyl carrier protein (PfACP) and beta-ketoacyl ACP synthase III (PfKASIII) from Plasmodium falciparum (2002), Mol. Biochem. Parasitol., 123, 85-94.
Organisms: Plasmodium falciparum
Substrates and products: acetyl-CoA + [acyl-carrier protein] -> CoA + acetyl-[acyl-carrier protein]
Variants: C159A (no activity); C59S (no activity)
Cloning: expression in Escherichia coli
Names used: ACAT; acyl-CoA:ACP transacylase